Pathway figure: Cytoscape representation of co-expressed genes with alginate and mannitol metabolisms selected by Pearson correlation coefficient ≥ 0.6 or ≤ − 0.6
Paper: Transcriptome sequencing of Saccharina japonica sporophytes during whole developmental periods reveals regulatory networks underlying alginate and mannitol biosynthesis. Zhanru Shao, et al. BMC Genomics. 2019;20:975. PMC6909449, F5
Possible Homo sapiens genes, matched automatically to the figure's text: ACLY, PRKG1, HSF1, GK2, TFPI, PMM1, MCM4, NFYA, NFYB, NFYC, FBP1, CTPS1, GK, FBP2, PMM2, PFKL, CS, E2F3, E2F8, E2F1, E2F2, E2F4, E2F5, E2F6, E2F7

Caption: Cytoscape representation of co-expressed genes with alginate and mannitol metabolisms selected by Pearson correlation coefficient ≥ 0.6 or ≤ − 0.6. a Protein interaction network for alginate biosynthesis. Genes involved in alginate pathway (red), DNA and protein regulation pathways (green), energy-producing metabolisms (purple) and transcription factor (blue) were indicated. b Protein interaction network for mannitol metabolism. Genes involved in mannitol biosynthesis (red), mannitol degradation (yellow), light-responsive reactions (green), energy-producing metabolisms (purple), carbon fixation (brown) and transcription factor (blue) were indicated. Full names for all genes were listed in Abbreviations
